fam20b (ZFIN:ZDB-GENE-040724-125)
GO-CAM causal activity model. Organism: Danio rerio.

Annotated activities:
- fam20b acts causally upstream of or within proteoglycan biosynthetic process [mutant phenotype: PMID 21901110]
- fam20b acts causally upstream of or within embryonic cranial skeleton morphogenesis [mutant phenotype: PMID 21901110]